3-Dehydropyranoses (cpd22008) in ModelSEED biochemistry

formula C6H10O6, charge 0; SMILES O=C1OC(CO)C(O)C(O)C1O; InChIKey PHOQVHQSTUBQQK-UHFFFAOYSA-N

Synonyms: a 3-dehydropyranose

MetaCyc 3-Dehydropyranoses

Formed in:
- Acceptor + Pyranoses <=> 3-Dehydropyranoses + Donor-H2 (rxn24535, EC 1.1.99.29)
- D-Hexose + Acceptor <=> 3-Dehydropyranoses + Donor-H2 (rxn41150, EC 1.1.99.29)